Regulon: ZntR regulon
Organism: Shewanella halifaxensis HAW-EB4
Source: RegPrecise 3
Regulator type: Transcription factor
Regulation mode: activator
Size: 2 genes in 1 operons
Method: comparative genomics reconstruction; positions are relative to the first gene's start codon
Biological process: Zinc resistance; Cadmium resistance
Effector: Zinc ion, (Zn2+); Cadmium, ion (Cd2+)
Regulator family: MerR
Regulator locus tag: Shal_0489
Regulog: ZntR - Shewanellaceae

Regulated operons:
- zntR-PF03773. Site: ACCTTGGATACAACTCCAAGGT at -115 (score 6.8). Genes: zntR (Shal_0489): Zinc resistance transcriptional regulator, MerR family; PF03773 (Shal_0490): Putative permease of unknown function DUF318.
